Target: ASIC3
Class: ligand-gated ion channel
Family: Acid-sensing (proton-gated) ion channels (ASICs)
Genes: human ASIC3; mouse Asic3; rat Asic3

Ligands:
1. Endogenous: H+ (activator, non-selective; pEC50 3.5-4.3; human; sustained component)
2. Endogenous: H+ (activator, non-selective; pEC50 6.2-6.7; human; transient component)
3. Endogenous: lysophosphatidylcholine (activator, partial agonist; pEC50 5.4; human; PMID 26772186)
4. Approved drug: amiloride (channel blocker, non-selective; pIC50 4.2-4.8; human; transient component only - sustained component enhanced by 200μM amiloride at pH 4; PMID 9261094)
5. Approved drug: aspirin (channel blocker, non-selective; pIC50 4.0; human; sustained component; PMID 11588175)
6. Approved drug: diclofenac (channel blocker, non-selective; pIC50 4.0; human; sustained component; PMID 11588175)
7. Approved drug: nafamostat (channel blocker, non-selective; pIC50 5.6; human; transient component; PMID 17826743)
8. Approved drug: salicylic acid (channel blocker, non-selective; pIC50 3.6; human; sustained component; PMID 11588175)
9. GMQ (activator, non-selective; pEC50 3.0; human; largly non-desensitizing; at pH 7.4; PMID 20920791)
10. agmatine (activator, non-selective; pEC50 2.0; human; at pH 7.4; PMID 21143836)
11. arcaine (activator, non-selective; pEC50 2.9; human; at pH 7.4; PMID 21143836)
12. A-317567 (channel blocker; pIC50 6.0; human; PMID 22778804)
13. APETx2 (channel blocker, non-selective; pIC50 7.2; human; transient component only; PMID 15044953)
14. Gd3+ (channel blocker, non-selective; pIC50 4.4; human; PMID 10842183)
15. NS383 (channel blocker; pIC50 5.7; rat; @ pH6.5;  inhibition of rat but not human ASIC3; PMID 26663905)
16. Ugr 9-1 (channel blocker; pIC50 5.0; human; transient component; PMID 23801332)
17. Zn2+ (channel blocker, non-selective; pIC50 4.2; human; PMID 20580786)
18. diminazene (channel blocker; pIC50 6.5; human; PMID 29134638)